Dose-Dependent dichotomy of trained immunity vs
DAMP-driven trained immunity: metabolic and epigenetic reprogramming in critical illness and chronic inflammation. Han G. Kim, et al. Front Immunol. 2025 Nov 24;16(NA). PMC12682684, F5

Dose-Dependent dichotomy of trained immunity vs. tolerance. This schematic depicts how low/acute vs. high/chronic doses of DAMPs (or PAMPs) drive innate cells toward either a trained or tolerant phenotype. Low-dose or acute exposure to PAMPs or DAMPs typically activates mTORC1 and HIF-1α–driven glycolysis, leading to trained immunity, characterized by enhanced cytokine production, increased metabolic activity, and epigenetic remodeling (e.g., H3K4me3, H3K27ac) that primes the cell for heightened responses upon secondary stimulation. High-dose or repeated stimulation instead promotes activation of AMPK, SIRT1, and autophagy pathways, resulting in immune tolerance. This state features suppressed inflammatory responses, increased fatty acid oxidation (FAO), and repressive epigenetic modifications (e.g., H3K9me3), which collectively dampen reactivity to subsequent challenges
